# hsa-miR-6842-3p

Organism: Homo sapiens
Source: miRTarBase
Content: experimentally tested microRNA to target interactions; genes are those of the organism named

Weak evidence from HITS-CLIP, PMID 19536157 (7):
C1orf52, ZNF24, NIPBL, TMEM184A, RAD50, IL7R, STX6

Weak evidence from HITS-CLIP, PMID 23313552 (10):
ARSK, SLC5A5, ALDH6A1, PCSK6, HNRNPA1L2, PLEKHA8, FKBP15, PRKCA, HNRNPA1, ADAM17

Weak evidence from HITS-CLIP, PMID 23824327 (21):
PTDSS2, MSH5, LACTB, FBXW8, KLHL40, PTGIS, STX7, IBA57, ZNF284, PSD4, C10orf67, PLIN3, CEP135, TAF1, GDE1, INMT, ZNF551, ULBP3, PEX2, MAGI3, TIAL1

Weak evidence from HITS-CLIP, PMID 27418678 (1):
- CACNA1A (calcium voltage-gated channel subunit alpha1 A)

Weak evidence from HITS-CLIP, PMID 28735896 (1):
MMP17

Weak evidence from PAR-CLIP, PMID 20371350 (6):
L2HGDH, LINC02907, MKI67, SPRED2, UBN2, VAV3

Weak evidence from PAR-CLIP, PMID 22012620 (1):
- SMG1 (SMG1 nonsense mediated mRNA decay associated PI3K related kinase)

Weak evidence from PAR-CLIP, PMID 22100165 (1):
AKAP1

Weak evidence from PAR-CLIP, PMID 22291592 (1):
GJA5

Weak evidence from PAR-CLIP, PMID 23446348 (11):
- ADAP1 (ArfGAP with dual PH domains 1)
- RTL8A (retrotransposon Gag like 8A)
- SEPTIN14 (septin 14)
- HNRNPF (heterogeneous nuclear ribonucleoprotein F)
- SV2B (synaptic vesicle glycoprotein 2B)
- CEP89 (centrosomal protein 89)
- TRAM2 (translocation associated membrane protein 2)
- THOC5 (THO complex subunit 5)
- GIGYF1 (GRB10 interacting GYF protein 1)
- DNAJB9 (DnaJ heat shock protein family (Hsp40) member B9)
- IL5 (interleukin 5)

Weak evidence from PAR-CLIP, PMID 23592263 (7):
ADAR, ILK, IRAG1, PODXL, PTEN, RAB5B, SUPT16H

Weak evidence from PAR-CLIP, PMID 24398324 (3):
- MAPK8IP3 (mitogen-activated protein kinase 8 interacting protein 3)
- ORC4 (origin recognition complex subunit 4)
- SLC2A1 (solute carrier family 2 member 1)

Weak evidence from PAR-CLIP, PMID 26701625 (11):
- POLR2E (RNA polymerase II, I and III subunit E)
- CBX8 (chromobox 8)
- CENPO (centromere protein O)
- ARHGDIA (Rho GDP dissociation inhibitor alpha)
- FBXL19 (F-box and leucine rich repeat protein 19)
- CELF1 (CUGBP Elav-like family member 1)
- BCL2L1 (BCL2 like 1)
- PABPN1 (poly(A) binding protein nuclear 1)
- MAP2K7 (mitogen-activated protein kinase kinase 7)
- GTF3C1 (general transcription factor IIIC subunit 1)
- ECE1 (endothelin converting enzyme 1)

Weak evidence from PAR-CLIP, PMID 27292025 (4):
ITGA3, NAA10, NEURL1, SLC12A7
